Mesenchymal stem cells and their mitochondrial transfer: a double-edged sword
Mesenchymal stem cells and their mitochondrial transfer: a double-edged sword. Cheng Li, et al. Biosci Rep. 2019 May 31;39(5):BSR20182417. PMC6500894, Figure 2

The mechanisms include transfer through intracellular TNTs, extracellular vesicles (such as exosomes), cell fusion and gap junctions. TNT formation can be regulated by TNFα/NF-κB/TNFαip2 signaling pathway and promoted by high levels of Miro1 and Miro2.

Automatic matches of the figure's words to Homo sapiens gene names (unchecked): MSC, TNFAIP2, NTS
